Pathway figure: The split pathway for the synthesis of DAP and lysine in prokaryotes
Paper: Characterization of a Bordetella pertussis Diaminopimelate (DAP) Biosynthesis Locus Identifies dapC, a Novel Gene Coding  for an N-Succinyl-l,l-DAP Aminotransferase. Thilo M. Fuchs, et al. J Bacteriol. 2000 Jul;182(13):3626-3631. PMC94530, F1

Caption: The split pathway for the synthesis of DAP and lysine in prokaryotes. On the left is shown the succinylase branch, and on the right is shown the dehydrogenase branch. The acetylase variant in the middle is comparable to the succinylase variant but uses acetyl groups instead of succinyl groups. The symbols for genes are given below the enzymes.
